ABCA7: pathway-derived functional interactions
Reactome functional interaction network. Organism: Homo sapiens.

ABCA7 is functionally linked, without direction, to [same complex] APOA1.